ML240 compound
Homo sapiens, Comparative Toxicogenomics Database, MeSH C000600804

ML240 compound results in decreased activity of protein:
- VCP (PMID 24878061)
